Variant: IFNG mutation
KEGG variant 3458v1, Homo sapiens
Type: Loss of function
Gene: IFNG  interferon gamma precursor

Variations
  mutations; OmimVar: 147570

Networks
  JAK-STAT signaling (nt06518)
  Necroptosis (nt06527)

Diseases
  Primary immunodeficiency disease (H01725)

References
  Kerner G et al. Inherited human IFN-gamma deficiency underlies mycobacterial disease. J Clin Invest 130:3158-3171 (2020) doi:10.1172/JCI135460
